Hhat, hedgehog acyltransferase (Mus musculus)
=============================================

Lipid-related gene in the LIPID MAPS Proteome Database (LMP001990). Gene ID 226861. UniProt Q8BMT9.

Synonyms: 2810432O22Rik; AI462858; AP-2CRE; Skn; Tg(TFAP2A-cre)1Will
Alternate names: protein-cysteine N-palmitoyltransferase HHAT; skinny hedgehog protein
Map Location: 1 H6 1
EC Number: 2.3.1.-
Disruption Phenotype: Mice are characterized by a smaller size and holoprosencephaly at E10.5, shortening of limbs at E13.5, and severe short-limb dwarfism at birth. They die soon after birth. {ECO:0000269 PubMed:15075292}.
Function: Catalyzes N-terminal palmitoylation of SHH; which is required for SHH signaling during limb development. May bind GTP. {ECO:0000269 PubMed:15075292}.
Similarity: Belongs to the membrane-bound acyltransferase family. HHAT subfamily. {ECO:0000305}.
Subcellular Location: Endoplasmic reticulum membrane {ECO:0000269 PubMed:15075292, ECO:0000269 PubMed:18081866}; Multi- pass membrane protein {ECO:0000269 PubMed:15075292, ECO:0000269 PubMed:18081866}.
Reactome pathways: Hedgehog ligand biogenesis; Hh ligand biogenesis disease; Processing-defective Hh variants abrogate ligand secretion; Signaling by Hedgehog
GO function: GTP binding (IEA); palmitoyltransferase activity (IMP)
GO process: multicellular organismal development (IEA); protein palmitoylation (IMP); smoothened signaling pathway (IMP)
GO component: endoplasmic reticulum (IEA); integral component of membrane (IEA)
Domains: Membrane bound O-acyl transferase, MBOAT